Organism: Clavibacter michiganensis subsp. michiganensis (strain NCPPB 382)

Sub-pathway: L-seryl-tRNA(Sec) from L-serine and tRNA(Sec)
Step 1 of 1: Serine--tRNA ligase, gene serS (CMM_0515), UniProt A5CNA2, EC 6.1.1.11
  tRNA(Ser) + L-serine + ATP = L-seryl-tRNA(Ser) + AMP + diphosphate + H(+) [RHEA:12292]
  tRNA(Sec) + L-serine + ATP = L-seryl-tRNA(Sec) + AMP + diphosphate + H(+) [RHEA:42580]
  Location: Cytoplasm
  Function: Catalyzes the attachment of serine to tRNA(Ser). Is also able to aminoacylate tRNA(Sec) with serine, to form the misacylated tRNA L-seryl-tRNA(Sec), which will be further converted into selenocysteinyl-tRNA(Sec).
  Evidence for the pathway: by sequence model

Pathway: selenocysteinyl-tRNA(Sec) biosynthesis (aminoacyl-trna biosynthesis) in Clavibacter michiganensis subsp. michiganensis (strain NCPPB 382).
